KCNAB1: pathway-derived functional interactions
Reactome functional interaction network. Organism: Homo sapiens.

- KCNAB1 is functionally linked, without direction, to [same complex] KCNA1, KCNA10, KCNA2, KCNA3, KCNA4, KCNA5, KCNA6, KCNA7, KCNB1, KCNB2, KCNC1, KCNC2, KCNC3, KCNC4, KCND1, KCND2, KCND3, KCNF1, KCNG1, KCNG2, KCNG3, KCNG4, KCNH1, KCNH2, KCNH3, KCNH4, KCNH5, KCNH6, KCNH7, KCNH8, KCNQ1, KCNQ2, KCNQ3, KCNQ4, KCNQ5, KCNS1, KCNS2, KCNS3, KCNV1, KCNV2.